Resolution of D-Loop Structures

Organism: Homo sapiens
Source: Reactome R-HSA-5693537

Parent pathway: HDR through Homologous Recombination (HRR)
Child pathways:
- Resolution of D-loop Structures through Holliday Junction Intermediates
- Resolution of D-loop Structures through Synthesis-Dependent Strand Annealing (SDSA)

Once repair synthesis has occurred, the D-loop structure may be resolved either through Holliday junction intermediates or through synthesis-dependent strand-annealing (SDSA) (Prado and Aguilera 2003, Ciccia and Elledge 2010).
References, PMID: 12902160, 20965415

Genes (sub-pathways included) (36): ATM, BARD1, BLM, BRCA1, BRCA2, BRIP1, DNA2, EME1, EME2, EXO1, FIGNL1, FIRRM, GEN1, KAT5, MRE11, MUS81, NBN, PALB2, RAD50, RAD51, RAD51AP1, RAD51B, RAD51C, RAD51D, RBBP8, RMI1, RMI2, RTEL1, SEM1, SLX1A, SLX4, SPIDR, TOP3A, WRN, XRCC2, XRCC3